3,4-Dihydroxybenzoate <=> Gallate
KEGG reaction R01637

[Equation]
3,4-Dihydroxybenzoate <=> Gallate

[Compounds]
  3,4-Dihydroxybenzoate (C00230, C7H6O4)
  Gallate (C01424, C7H6O5)
